Relations of Homo sapiens HIVEP2 in Comparative Toxicogenomics Database, through Pathway Commons
Pathway Commons computed the links between genes from records about chemicals. Many just mean that two genes share a chemical or a treatment in the cited papers.

HIVEP2 has its expression controlled by NOG [PMID 27188386].
HIVEP2 has its state changed by AQP7 [PMID 11972053, 32406909]; AQP9 [PMID 11972053, 19341753, 32406909]; AS3MT [PMID 28537708, 32406909]; CTSL [PMID 23968587, 32406909]; GSTO1 [PMID 16930657, 32406909]; PNP [PMID 12928150, 19248796, 32406909]; SLCO1B1 [PMID 16479312, 32406909].
HIVEP2 is affected by (-)-epigallocatechin 3-gallate [PMID 22079256]; 17alpha-ethynylestradiol [PMID 18936297, 26865667]; 17beta-estradiol [PMID 31614463]; 4-hydroxynon-2-enal [PMID 12419474, 19191707]; BKM120 [PMID 36139627]; CGP 52608 [PMID 28238834]; FR900359 [PMID 37730182]; N(alpha)-methyl-L-tryptophan [PMID 31054353]; S-(1,2-dichlorovinyl)-L-cysteine [PMID 35811015]; Silver [PMID 26014281]; aflatoxin B1 [PMID 27153756, 30157460]; all-trans-retinoic acid [PMID 21934132, 23724009]; arsenite(3-) [PMID 32406909]; benzene [PMID 20359517]; benzo[a]pyrene [PMID 21632981, 22316170, 27901495]; caffeine [PMID 35688186]; calcitriol [PMID 16002434]; cisplatin [PMID 27392435, 27594783]; copper(II) sulfate [PMID 19549813]; crocidolite asbestos [PMID 18687144, 24160326, 25757056]; cyclosporin A [PMID 20106945, 21632981, 25562108]; dexamethasone [PMID 25047013]; diallyl trisulfide [PMID 34995734]; dichloromethane [PMID 20359517]; dicrotophos [PMID 28302478].
HIVEP2 is affected by dorsomorphin [PMID 27188386]; doxorubicin [PMID 29803840]; entinostat [PMID 26272509, 27188386]; ethanol [PMID 23378141]; ethylbenzene [PMID 20359517]; folic acid [PMID 23378141]; formaldehyde [PMID 20655997, 23416264]; genistein [PMID 26865667]; lead(0) [PMID 28903495]; lipopolysaccharide [PMID 35811015]; methylmercury chloride [PMID 28001369]; nickel dichloride [PMID 17312168]; niclosamide [PMID 36318118]; o-xylene [PMID 20359517]; paracetamol [PMID 29067470]; phenobarbital [PMID 19159669, 23091169]; potassium chromate [PMID 22079256]; quercetin [PMID 21632981]; quinolin-8-ol [PMID 21632981]; silicon dioxide [PMID 25351596, 25895662]; sodium arsenite [PMID 34032870]; sotorasib [PMID 36139627]; testosterone enanthate [PMID 17440010]; toluene [PMID 20359517]; trametinib [PMID 36139627].
HIVEP2 is affected by trichloroethene [PMID 20359517]; urethane [PMID 28818685]; valproic acid [PMID 29154799]; vorinostat [PMID 26272509, 27188386].
HIVEP2 is in a complex with G3BP1; RORA.